Mir669a-1 (MGI:MGI:3629611)
Organism: Mus musculus
Type: Gene Ontology causal activity model

Annotated activities:
- Mir669a-1 acts causally upstream of or within regulation of gene expression [PMID 20708584]
- Mir669a-1 acts causally upstream of or within negative regulation of skeletal muscle cell differentiation [PMID 21708977]